tnnt2a (ZFIN:ZDB-GENE-000626-1)
Organism: Danio rerio
Type: Gene Ontology causal activity model

Annotated activities:
- tnnt2a has actin binding [GO_REF:0000024]
- tnnt2a has cytoskeletal protein binding [GO_REF:0000024]
- tnnt2a acts causally upstream of or within heart contraction [PMID 17592134, PMID 19450519, PMID 19800866, PMID 24311987, PMID 9007249]
- tnnt2a acts causally upstream of or within striated muscle contraction [PMID 11967535]
- tnnt2a acts causally upstream of or within sarcomere organization [PMID 11967535]
- tnnt2a acts causally upstream of or within artery development [PMID 19450519]
- tnnt2a acts causally upstream of or within muscle contraction [GO_REF:0000024]
- tnnt2a acts causally upstream of or within heart development [PMID 18660518]
- tnnt2a acts causally upstream of or within lymphoid lineage cell migration into thymus [PMID 22342843]
- tnnt2a acts causally upstream of or within pronephros development [PMID 16753140]
- tnnt2a acts causally upstream of or within blood vessel development [PMID 20549735, PMID 24990152]
- tnnt2a acts causally upstream of or within vasculature development [PMID 22860064]
- tnnt2a acts causally upstream of or within atrial cardiac muscle tissue morphogenesis [GO_REF:0000024]
- tnnt2a acts causally upstream of or within regulation of heart contraction [PMID 21245263]
- tnnt2a acts causally upstream of or within venous blood vessel morphogenesis [PMID 19815777]
- tnnt2a acts causally upstream of or within blood circulation [PMID 16753140, PMID 18417622, PMID 18469344, PMID 23863480]
- tnnt2a acts causally upstream of or within branching involved in blood vessel morphogenesis [PMID 22937010]
- tnnt2a acts causally upstream of or within hematopoietic stem cell differentiation [PMID 19450519]
- tnnt2a acts causally upstream of or within nitric oxide biosynthetic process [PMID 21849483]
- tnnt2a acts causally upstream of or within positive regulation of nitric oxide-cGMP mediated signal transduction [PMID 19450519]
- tnnt2a acts causally upstream of or within ventricular system development [PMID 9007238]
- tnnt2a acts causally upstream of or within ventricular cardiac muscle tissue morphogenesis [GO_REF:0000024, PMID 21245263]
- tnnt2a has protein-macromolecule adaptor activity [GO_REF:0000024]
- tnnt2a has structural constituent of cytoskeleton [GO_REF:0000024]
- tnnt2a has tropomyosin binding [GO_REF:0000024]
Other statements:
- tnnt2a (located in cytoplasm) [GO_REF:0000024]
- tnnt2a (located in myofibril) [GO_REF:0000024]
- tnnt2a (located in sarcomere) [GO_REF:0000024]
- tnnt2a (part of troponin complex) [PMID 11967535]